Relations of Homo sapiens KAT7 in Comparative Toxicogenomics Database, through Pathway Commons
Gene-to-gene relations here were derived automatically, often by joining two papers through a shared chemical. They need not mean that one gene acts on the other.

KAT7 has its expression controlled by NOG [PMID 27188386].
KAT7 has its state changed by AQP7 [PMID 11972053, 32406909]; AQP9 [PMID 11972053, 19341753, 32406909]; AS3MT [PMID 28537708, 32406909]; CTSL [PMID 23968587, 32406909]; GSTO1 [PMID 16930657, 32406909]; OGA; PNP [PMID 12928150, 19248796, 32406909]; SLCO1B1 [PMID 16479312, 32406909].
KAT7 is affected by 2,3,7,8-tetrachlorodibenzodioxine [PMID 21570461, 22574217]; CH-223191 [PMID 28655636]; FR900359 [PMID 37730182]; acetylsalicylic acid [PMID 15928584]; acrolein [PMID 32699268]; all-trans-retinoic acid [PMID 21934132]; alpha-pinene [PMID 32699268]; arsenite(3-) [PMID 32406909]; benzo[a]pyrene [PMID 27901495]; caffeine [PMID 35688186]; coumarin [PMID 35688186]; cypermethrin [PMID 36063984]; dicrotophos [PMID 28302478]; dorsomorphin [PMID 27188386]; doxorubicin [PMID 29803840]; entinostat [PMID 26272509, 27188386]; enzyme inhibitor [PMID 23301498]; gold molecular entity [PMID 34973136]; hexadecanoic acid [PMID 28073184]; lead(0) [PMID 19921347]; methylparaben [PMID 31745603]; ozone [PMID 32699268]; panobinostat [PMID 26272509, 27188386]; phenylmercury acetate [PMID 26272509, 27188386]; sodium arsenite [PMID 17879257].
KAT7 is affected by testosterone [PMID 33359661]; trichostatin A [PMID 24935251, 26272509, 27188386, 28542535]; valproic acid [PMID 19101580, 23179753, 24935251, 26272509, 27188386]; volatile organic compound [PMID 32699268].
KAT7 is in a complex with G3BP1.